cholesterol biosynthesis (algae, late side-chain reductase) (MetaCyc pathway; reactions matched in BKMS-react)

- Cycloeucalenol cycloisomerase (EC 5.5.1.9) [Arabidopsis thaliana CPI1]: 31-norcycloartenol = 4alpha,14alpha-dimethyl-5alpha-cholesta-8,24-dien-3beta-ol
   note: natural substrates
   ids: MetaCyc RXN-11876
- 3beta-hydroxysteroid 3-dehydrogenase (EC 1.1.1.270) [Homo sapiens HSD3B1, AKR1C1, HSD17B7, DHRS11; Mus musculus Hsd3b1, Hsd3b4, Hsd3b5, Hsd17b7, Dhrs11; Saccharomyces cerevisiae S288C ERG27]: 31-norcycloartenol + NADP+ = NADPH + H+ + 31-norcycloartenone
   note: This reaction is similar to E.C. 1.1.1.270.; natural substrates
   ids: MetaCyc RXN-21831
- sterol 14alpha-demethylase (EC 1.14.14.154) [Homo sapiens CYP51A1; Mus musculus Cyp51a1; Saccharomyces cerevisiae S288C ERG11; Arabidopsis thaliana CYP51G1]: 4alpha,14alpha-dimethyl-5alpha-cholesta-8,24-dien-3beta-ol + dioxygen + reduced [NADPH-hemoprotein reductase] = 4alpha-methyl-5alpha-cholesta-8,14,24-trien-3beta-ol + formate + H2O + oxidized [NADPH-hemoprotein reductase] + H+
   note: natural substrates, generic, protein
   ids: MetaCyc RXN-11881
- DELTA7-sterol 5(6)-desaturase (EC 1.14.19.20) [Homo sapiens SC5D; Mus musculus Sc5d; Saccharomyces cerevisiae S288C ERG3; Arabidopsis thaliana STE1, HDF7]: 5alpha-cholesta-7,24-dien-3beta-ol + ferrocytochrome b5 + dioxygen + H+ = 7-dehydrodesmosterol + ferricytochrome b5 + H2O
   note: natural substrates, protein
   ids: MetaCyc RXN-11887
- plant 4,4-dimethylsterol C-4alpha-methyl-monooxygenase (EC 1.14.18.10) [Arabidopsis thaliana SMO1-1, SMO1-2]: cycloartenol + ferrocytochrome b5 + dioxygen + H+ = (3beta,9beta)-4alpha-demethyl-4alpha-carboxy-9,19-cyclolanost-24-en-3-ol + ferricytochrome b5 + H2O
   note: natural substrates, protein
   ids: MetaCyc RXN-21829
-  (EC 1.14.18.M9): 4alpha-methyl-5alpha-cholesta-7,24-dien-3beta-ol + ferrocytochrome b5 + dioxygen + H+ = 4alpha-carboxy-5alpha-cholesta-7,24-dien-3beta-ol + ferricytochrome b5 + H2O
   note: natural substrates, protein
   ids: MetaCyc RXN-21836
- cholestenol DELTA-isomerase (EC 5.3.3.5) [Homo sapiens EBP; Mus musculus Ebp; Arabidopsis thaliana At1g20050]: 4alpha-methyl-5alpha-cholesta-7,24-dien-3beta-ol = 4alpha-methyl-zymosterol
   note: natural substrates
   ids: MetaCyc RXN-11884
- 3beta-hydroxysteroid 3-dehydrogenase (EC 1.1.1.270) [Homo sapiens HSD3B1, AKR1C1, HSD17B7, DHRS11; Mus musculus Hsd3b1, Hsd3b4, Hsd3b5, Hsd17b7, Dhrs11; Saccharomyces cerevisiae S288C ERG27]: 5alpha-cholesta-7,24-dien-3beta-ol + NADP+ = 5alpha-cholesta-7,24-dien-3-one + NADPH + H+
   note: This reaction is similar to E.C. 1.1.1.270.; natural substrates
   ids: MetaCyc RXN-21837
- 7-dehydrocholesterol reductase (EC 1.3.1.21) [Homo sapiens DHCR7; Mus musculus Dhcr7; Arabidopsis thaliana DWF5]: 7-dehydrodesmosterol + NADPH = desmosterol + NADP+
   note: natural substrates
   ids: MetaCyc RXN66-27; BRENDA BS370835
- plant 3beta-hydroxysteroid-4alpha-carboxylate 3-dehydrogenase (decarboxylating) (EC 1.1.1.418) [Arabidopsis thaliana 3BETAHSD/D1, 3BETAHSD/D2]: (3beta,9beta)-4alpha-demethyl-4alpha-carboxy-9,19-cyclolanost-24-en-3-ol + NAD+ = 31-norcycloartenone + NADH + CO2
   note: This reaction is similar to EC 1.1.1.270.; natural substrates
   ids: MetaCyc RXN-21830
- plant 3beta-hydroxysteroid-4alpha-carboxylate 3-dehydrogenase (decarboxylating) (EC 1.1.1.418) [Arabidopsis thaliana 3BETAHSD/D1, 3BETAHSD/D2]: 4alpha-carboxy-5alpha-cholesta-7,24-dien-3beta-ol + NAD+ = 5alpha-cholesta-7,24-dien-3-one + NADH + CO2
   note: natural substrates
   ids: MetaCyc RXN-11959
- DELTA14-sterol reductase (EC 1.3.1.70) [Homo sapiens TM7SF2, LBR; Mus musculus Tm7sf2, Lbr; Saccharomyces cerevisiae S288C ERG24; Arabidopsis thaliana FK]: 4alpha-methyl-zymosterol + NADP+ = 4alpha-methyl-5alpha-cholesta-8,14,24-trien-3beta-ol + NADPH + H+
   note: The enzyme (P-450) catalyzes successive hydroxylations of the 14-α-methyl group and C-15, followed by elimination as formate leaving the 14(15) double bond.; natural substrates
   ids: MetaCyc RXN-11878
- DELTA24-sterol reductase (EC 1.3.1.72) [Homo sapiens DHCR24; Mus musculus Dhcr24; Arabidopsis thaliana DIM]: desmosterol + NADPH = cholesterol + NADP+
   note: natural substrates
   ids: KEGG R01457; MetaCyc RXN66-28; BRENDA BS189401
Gene names in square brackets are Swiss-Prot proteins with that EC number.